25I-NBOMe
KEGG compound C22774
Also called: 2-(4-Iodo-2,5-dimethoxyphenyl)-N-(2-methoxybenzyl)ethanamine

[Properties]
- Formula: C18H22INO3
- Exact mass: 427.0644
- Mol weight: 427.2767

[Classification]
- Narcotics and psychotropics in Japan [br08308.html] > Narcotics by Cabinet Order Article 1 (157 substances)

[Cross-references]
- CAS: 919797-19-6
